Enzyme: Pink1
Organism: Tribolium castaneum
Source: iPTMnet
Note: the organism is that of the substrates

Substrates (phosphorylation sites) (1):
- Pink1 (PTEN-induced putative kinase 1): S205 (UniProt); S377 (UniProt); T386 (UniProt); PMID 22645651, 29991771
